TTK
Organism: Homo sapiens

Complexes listed under this subunit:
1. TTK x4 [PDB; PDB:4o6l, PDB:4h7x, PDB:4h7y, PDB:4b94]